Robo2 (MGI:MGI:1890110)
Organism: Mus musculus
Type: Gene Ontology causal activity model

Annotated activities:
- Robo2 acts causally upstream of or within axon guidance (occurs in neural tube lateral wall) [mutant phenotype: PMID 15091338]
- Robo2 acts causally upstream of or within metanephros development (results in development of ureteric bud) [mutant phenotype: PMID 15130495]
Other statements:
- Robo2 (located in axolemma (part of spinal cord; part of commissural neuron)) [direct assay: PMID 15084255]